TCF3: innate immunity interactions
Curated in InnateDB. Organism: Homo sapiens.

NR3C1 physically associates with TCF3 mRNA (physical association; TCF3 RNA). anti bait coimmunoprecipitation, epithelial cell, bronchial epithelial cell line, PMID 21148795
VDR and TCF3 complex with CYP27B1 promoter (complex assembly; TCF3 RNA, CYP27B1 DNA). chromatin immunoprecipitation assay, epithelial cell, breast adenocarcinoma cell line, PMID 16252006
VDR physically associates with TCF3 (physical association; TCF3 RNA). coimmunoprecipitation, epithelial cell, breast adenocarcinoma cell line, PMID 16252006